Reaction catalysed:
- pyruvate + NADP(+) + CoA = acetyl-CoA + CO2 + NADPH
Rhea reactions: pyruvate + NADP(+) + CoA = acetyl-CoA + CO2 + NADPH (RHEA:17425)
Cofactors recorded on its proteins: FAD (2), FMN (2), thiamine diphosphate (2), iron-sulfur cluster (1)

Swiss-Prot proteins (2 in 2 organisms):
- Cryptosporidium parvum: PFOR (Q968X7)
- Euglena gracilis: PNO (Q94IN5)

This is EC 1.2.1.51, pyruvate dehydrogenase (NADP(+)).
Other names: pyruvate:NADP(+) oxidoreductase
Class: Oxidoreductases (EC 1.-.-.-) > Acting on the aldehyde or oxo group of donors (EC 1.2.-.-) > With NAD(+) or NADP(+) as acceptor (EC 1.2.1.-)
Comments:
- The Euglena enzyme can also use FAD or methylviologen as acceptor, more slowly.
- Inhibited by oxygen.
